Organism: Homo sapiens

Regulation collected from pathway and interaction resources:
1. hsa-miR-15a-5p targets the mRNA of [this gene product] [miRecords; PMID 18362358]
2. hsa-miR-16 targets the mRNA of [this gene product] [miRecords; PMID 18362358]
3. Binding partners, no direction known: EIF6 [HPRD, SPIKE; PMID 16169070]

Intercellular roles and location: intracellular

Target: HPF1
Identifier: Q9NWY4
Protein name: Histone PARylation factor 1